# Chloroprocaine Predicted Metabolism Pathway (PW176327)

Organism: Homo sapiens
Category: Metabolic

## Summary
Metabolites of sildenafil are predicted with biotransformer.

## Proteins
Cytochrome P450 3A4 (CYP3A4, P08684)

## Compounds and other labels in the diagram
Chloroprocaine; Liver

## References
PMID 35536252